9-Hydroxybenzo[a]pyrene (cpd10255) in ModelSEED biochemistry

formula C20H12O, charge 0, mass 268.0; SMILES Oc1ccc2cc3ccc4cccc5ccc(c2c1)c3c45; InChIKey OBBBXCAFTKLFGZ-UHFFFAOYSA-N

KEGG C14556

Consumed in:
- 9-Hydroxybenzo[a]pyrene => Benzo[a]pyrene-9,10-oxide (rxn04889)
- NADPH + O2 + H+ + 9-Hydroxybenzo[a]pyrene => H2O + NADP + 9-Hydroxybenzo[a]pyrene-4,5-oxide (rxn04890, EC 1.14.14.1)